Text mining of the figure suggests these Homo sapiens genes: XPC, ERCC1, XPA
Text mining of the figure suggests these Mus musculus genes: Xpc, Ercc1, Xpa

Caption: Schematic diagram showing the inhibitory effects of triptolide on oxaliplatin induced upregulation of nucleotide excision repair pathway. Triptolide inhibits AP1 driven transcription of various genes of the NER pathway.
Paper: Minnelide Overcomes Oxaliplatin Resistance by Downregulating DNA Repair Pathway in Pancreatic Cancer. Shrey Modi, et al. J Gastrointest Surg. ;20(1):13-24. PMC4698020, F8
Pathway figure: Schematic diagram showing the inhibitory effects of triptolide on oxaliplatin induced upregulation of nucleotide excision repair pathway
